Organism: Geotalea uraniireducens (strain Rf4) (Geobacter uraniireducens)

Member: Glycogen synthase, gene glgA (Gura_0858), UniProt A5GBI7, EC 2.4.1.21
  [(1->4)-alpha-D-glucosyl](n) + ADP-alpha-D-glucose = [(1->4)-alpha-D-glucosyl](n+1) + ADP + H(+) [RHEA:18189]
  Function: Synthesizes alpha-1,4-glucan chains using ADP-glucose.
  Evidence for the pathway: by sequence model

Pathway: glycogen biosynthesis (glycan biosynthesis) in Geotalea uraniireducens (strain Rf4) (Geobacter uraniireducens).
